# Sulfur metabolism (PW000922, ec00920)

Organism: Escherichia coli K-12 MG1655
Source: ECMDB

## Proteins
3'(2'),5'-bisphosphate nucleotidase cysQ (cysQ, b4214, P22255); 3-mercaptopyruvate sulfurtransferase (sseA, b2521, P31142); Adenylyl-sulfate kinase (cysC, b2750, P0A6J1); Aliphatic sulfonates import ATP-binding protein SsuB (ssuB, b0933, P0AAI1); Alkanesulfonate monooxygenase (ssuD, b0935, P80645); Alpha-ketoglutarate-dependent taurine dioxygenase (tauD, b0368, P37610); Anaerobic dimethyl sulfoxide reductase chain A (dmsA, b0894, P18775); Anaerobic dimethyl sulfoxide reductase chain B (dmsB, b0895, P18776); Anaerobic dimethyl sulfoxide reductase chain C (dmsC, b0896, P18777); Cystathionine beta-lyase metC (metC, b3008, P06721); Cystathionine gamma-synthase (metB, b3939, P00935); Cysteine synthase A (cysK, b2414, P0ABK5); Cysteine synthase B (cysM, b2421, P16703); Homoserine O-succinyltransferase (metA, b4013, P07623); Inner membrane protein YgaP (ygaP, b2668, P55734); Phosphoadenosine phosphosulfate reductase (cysH, b2762, P17854); Protein PhsC homolog (ydhU, b1670, P77409); Protein malY (malY, b1622, P23256); Putative aliphatic sulfonates transport permease protein ssuC (ssuC, b0934, P75851); Putative aliphatic sulfonates-binding protein (ssuA, b0936, P75853); Serine acetyltransferase (cysE, b3607, P0A9D4); Sulfate adenylyltransferase subunit 1 (cysN, b2751, P23845); Sulfate adenylyltransferase subunit 2 (cysD, b2752, P21156); Sulfate transport system permease protein cysT (cysU, b2424, P16701); Sulfate transport system permease protein cysW (cysW, b2423, P0AEB0); Sulfate-binding protein (sbp, b3917, P0AG78); Sulfate/thiosulfate import ATP-binding protein cysA (cysA, b2422, P16676); Sulfite reductase [NADPH] flavoprotein alpha-component (cysJ, b2764, P38038); Sulfite reductase [NADPH] hemoprotein beta-component (cysI, b2763, P17846); Taurine import ATP-binding protein TauB (tauB, b0366, Q47538); Taurine transport system permease protein tauC (tauC, b0367, Q47539); Taurine-binding periplasmic protein (tauA, b0365, Q47537); Thiosulfate sulfurtransferase PspE (pspE, b1308, P23857); Thiosulfate sulfurtransferase YnjE (ynjE, b1757, P78067); Thiosulfate sulfurtransferase glpE (glpE, b3425, P0A6V5); Thiosulfate-binding protein (cysP, b2425, P16700); Tryptophanase (tnaA, b3708, P0A853)

## Metabolites
2-Aminoacrylic acid; 2-Iminopropanoate; ADP; Acetic acid; Acetyl-CoA; Adenosine 3',5'-diphosphate; Adenosine monophosphate; Adenosine phosphosulfate; Adenosine triphosphate; Aldehyde; Alkanesulfonate; Aminoacetaldehyde; Ammonia; Ammonium; Carbon dioxide; Coenzyme A; Cyanide; Dimethyl sulfide; FAD; FMNH; FMNH2; Flavin Mononucleotide; Hydrogen ion; Hydrogen sulfide; L-Cystathionine; L-Cysteine; L-Homocysteine; L-Homoserine; L-Serine; Magnesium; Menaquinol 6; Menaquinone; NADP; NADPH; O-Acetylserine; O-Succinyl-L-homoserine; Oxoglutaric acid; Oxygen; Phosphate; Phosphoadenosine phosphosulfate; Pyridoxal 5'-phosphate; Pyrophosphate; Pyruvic acid; Siroheme; Succinic acid; Succinyl-CoA; Sulfate; Sulfide; Sulfite; Taurine; Thiocyanate; Thioredoxin; Thiosulfate; Water; alpha-Ketoglutarate

## Reactions of these enzymes among the pathway's metabolites
1. Adenosine triphosphate + Water + Sulfate => Adenosine diphosphate + Phosphate + Hydrogen ion + Sulfate + ADP; enzyme: Sulfate transport system permease protein cysT (cysU), Sulfate transport system permease protein cysW (cysW), Sulfate-binding protein (sbp), Sulfate/thiosulfate import ATP-binding protein cysA (cysA)
2. Adenosine triphosphate + Hydrogen ion + Sulfate => Adenosine phosphosulfate + Pyrophosphate; enzyme: Sulfate adenylyltransferase subunit 1 (cysN), Sulfate adenylyltransferase subunit 2 (cysD)
3. Adenosine phosphosulfate + Adenosine triphosphate => Phosphoadenosine phosphosulfate + Adenosine diphosphate + Hydrogen Ion; enzyme: Adenylyl-sulfate kinase (cysC)
4. Phosphoadenosine phosphosulfate + Water <=> Phosphate + Adenosine phosphosulfate; enzyme: 3'(2'),5'-bisphosphate nucleotidase cysQ (cysQ)
5. Taurine + Adenosine triphosphate + Water => Taurine + Adenosine diphosphate + Phosphate + Hydrogen ion + ADP; enzyme: Taurine import ATP-binding protein TauB (tauB), Taurine transport system permease protein tauC (tauC), Taurine-binding periplasmic protein (tauA)
6. Taurine + Oxoglutaric acid + Oxygen => Sulfite + Succinic acid + Aminoacetaldehyde + Carbon dioxide; enzyme: Alpha-ketoglutarate-dependent taurine dioxygenase (tauD)
7. 3 NADPH + 5 Hydrogen ion + Sulfite => Hydrogen sulfide + 3 Water + 3 NADP; enzyme: Sulfite reductase [NADPH] flavoprotein alpha-component (cysJ), Sulfite reductase [NADPH] hemoprotein beta-component (cysI)
8. Cyanide + Thiosulfate => Thiocyanate + Sulfite + Hydrogen ion; enzyme: 3-mercaptopyruvate sulfurtransferase (sseA), Inner membrane protein YgaP (ygaP), Thiosulfate sulfurtransferase PspE (pspE), Thiosulfate sulfurtransferase glpE (glpE)
9. L-Homoserine + Succinyl-CoA => Coenzyme A + O-Succinyl-L-homoserine; enzyme: Homoserine O-succinyltransferase (metA)
10. L-Serine + Acetyl-CoA => Coenzyme A + O-Acetylserine; enzyme: Serine acetyltransferase (cysE)
11. O-Acetylserine + Hydrogen sulfide => Hydrogen Ion + Acetic acid + L-Cysteine; enzyme: Cysteine synthase A (cysK), Cysteine synthase B (cysM)
12. L-Cysteine => Hydrogen Ion + Hydrogen sulfide + 2-Aminoacrylic acid; enzyme: Cystathionine beta-lyase metC (metC), Cysteine synthase A (cysK), Cysteine synthase B (cysM), Protein malY (malY), Tryptophanase (tnaA)
13. O-succinyl-L-homoserine + L-Cysteine => Succinic acid + Hydrogen Ion + L-Cystathionine; enzyme: Cystathionine gamma-synthase (metB)
14. L-Cysteine + Water => Pyruvic acid + Ammonia + Hydrogen sulfide + Hydrogen ion; enzyme: Protein malY (malY)
15. O-Acetylserine => Hydrogen Ion + Acetic acid + L-Cysteine; enzyme: Cysteine synthase B (cysM)
16. Sulfide + Water + 3 NADP => Sulfite + 3 NADPH; enzyme: Sulfite reductase [NADPH] flavoprotein alpha-component (cysJ), Sulfite reductase [NADPH] hemoprotein beta-component (cysI)
17. L-Serine => Ammonium + Pyruvic acid (PMID 21988831); enzyme: Tryptophanase (tnaA)